Extracellular exchange in Homo sapiens
Subsystem of iAB_RBC_283, a genome-scale metabolic model of Homo sapiens. It holds 76 reactions.

Boundary reactions, extracellular space, both ways: Adenine; Adenosine; Calcium; Chloride; CO2; Fe2+; D-Fructose; Fumarate; Acetaldehyde; L-Glutamine; H+; H2O; Hydrogen peroxide; Bicarbonate; Potassium; L-Malate; Sodium; Ammonium; O2; L-Phenylalanine; Pyridoxal; Pyridoxine; Riboflavin.
Boundary reactions, extracellular space, leaves the system: 3',5'-Cyclic GMP; L-Alanine; L-Ascorbate; 3-Methoxytyramine; 4-Pyridoxate; Bilirubin monoglucuronide; CAMP; Carbon monoxide; Acetate; Oxidized glutathione; L-Homocysteine; Hypoxanthine; Inosine; D-Lactate; L-Lactate; Leukotriene B4(1-); Metanephrine; Nicotinamide; L-Normetanephrine; Putrescine; Pyruvate; Spermidine; Spermine C10H30N4; Thiamin monophosphate; Urea; Uridine.
Boundary reactions, extracellular space, enters the system: Adrenaline; L-Arginine; Choline; L-Cysteine; Dehydroascorbate; Dopamine; 5-Amino-4-oxopentanoate; Ethanolamine; D-Galactose; D-Glucosamine; N-Acetylneuraminate; D-Glucose; 5 L Glutamyl L alanine; Glycine; Glycerol; Hexadecanoate (n-C16:0); Leukotriene A4 cytosol; Linoleic acid (all cis C18:2) n-6; D-Mannose; L-Methionine; Nicotinate; Norepinephrine; Octadecenoate (n-C18:1); Orotate C5H3N2O4; Phosphate; Pyridoxamine; Thiamin.